Phc1: innate immunity interactions
Curated in InnateDB. Organism: Mus musculus.

Phc1 physically associates with Hoxb8 promoter (physical association; Hoxb8 DNA). chromatin immunoprecipitation assay, embryo, PMID 16024804
Phc1 physically associates with Phc2 (physical association). anti bait coimmunoprecipitation, embryo, PMID 16024804